ESR1-Mediator complex
Homo sapiens, CORUM

The TRAP/Mediator coactivator complex interacts directly with estrogen receptors alpha and beta through the TRAP220 subunit and directly enhances estrogen receptor function in vitro. All TRAP/Mediator components examined (with exception of TRAP150) were found to associate with ERalpha and ERbeta LBDs (C-terminal ligand binding domains) in an estradiol (E2)-dependent manner. The assays also show ligand-dependent interactions of SRC-1 and p300 with ER LBDs. These interactions are stronger for ERalpha than for ERbeta. No interactions of general transcription factors TFIIE (IIEalpha) and TFIIF (RAP30) were observed. Gene name synonyms are MED7/CRSP33.

Synonyms: ESR1-TRAP/Mediator coactivator complex;ESRA-TRAP/Mediator complex
Functions: nucleus; regulation of DNA-templated transcription; mRNA transcription; mediator complex
Drugs: Using co-immunoprecipitation experiments in HeLa cells, it was shown that estradiol (E2) increases the formation of the ESR1-Mediator complex (PMID: 11867769).
Cell line: HeLa cells
Purification: far western blotting; pull down
Reference: PMID 11867769

Subunits (18):
- CCNC (cyclin C): Cyclin-C
- CDK8 (cyclin dependent kinase 8): Cyclin-dependent kinase 8
- EP300 (EP300 lysine acetyltransferase): Histone acetyltransferase p300
- ESR1 (estrogen receptor 1): Estrogen receptor
- MED1 (mediator complex subunit 1): Mediator of RNA polymerase II transcription subunit 1
- MED10 (mediator complex subunit 10): Mediator of RNA polymerase II transcription subunit 10
- MED12 (mediator complex subunit 12): Mediator of RNA polymerase II transcription subunit 12
- MED13 (mediator complex subunit 13): Mediator of RNA polymerase II transcription subunit 13
- MED14 (mediator complex subunit 14): Mediator of RNA polymerase II transcription subunit 14
- MED16 (mediator complex subunit 16): Mediator of RNA polymerase II transcription subunit 16
- MED17 (mediator complex subunit 17): Mediator of RNA polymerase II transcription subunit 17
- MED20 (mediator complex subunit 20): Mediator of RNA polymerase II transcription subunit 20
- MED21 (mediator complex subunit 21): Mediator of RNA polymerase II transcription subunit 21
- MED23 (mediator complex subunit 23): Mediator of RNA polymerase II transcription subunit 23
- MED24 (mediator complex subunit 24): Mediator of RNA polymerase II transcription subunit 24
- MED6 (mediator complex subunit 6): Mediator of RNA polymerase II transcription subunit 6
- MED7 (mediator complex subunit 7): Mediator of RNA polymerase II transcription subunit 7
- NCOA1 (nuclear receptor coactivator 1): Nuclear receptor coactivator 1
